Pathway: 1,2-propanediol degradation
Organism: Klebsiella pneumoniae subsp. pneumoniae (strain ATCC 700721 / MGH 78578)

Class: Polyol metabolism

Member: Phosphate propanoyltransferase, gene pduL (KPN78578_31490), UniProt A6TDD9, EC 2.3.1.222
  propanoyl-CoA + phosphate = propanoyl phosphate + CoA [RHEA:28046]
  Cofactors: Zn(2+)
  Location: Bacterial microcompartment
  Function: Involved in 1,2-propanediol (1,2-PD) utilization within the bacterial microcompartment (BMC) dedicated to 1,2-PD degradation by catalyzing the conversion of propanoyl-CoA to propanoyl-phosphate.
Member: Propionate kinase, gene pduW (KPN78578_31590), UniProt A6TDE9, EC 2.7.2.15
  propanoate + ATP = propanoyl phosphate + ADP [RHEA:23148]
  Location: Cytoplasm
  Function: Works with phosphate acetyltransferase (pta) to capture exogenous propionate and regenerate propionyl-CoA during degradation of 1,2-propanediol (1,2-PD).
  Evidence for the pathway: curator inference
